Regulon: MtlR regulon
Species: Streptococcus pneumoniae TIGR4
Database: RegPrecise 3
Biological process: Mannitol utilization
Effector: MtlA, mannitol-specific enzyme IICB PTS component; HPr, phosphocarrier protein
Regulator family: BglG
Regulator locus tag: SP_0395
Regulog: MtlR - Streptococcaceae
Regulator type: Transcription factor
Regulation mode: activator
Size: 4 genes in 1 operons
Method: comparative genomics reconstruction; positions are relative to the first gene's start codon

Regulated operons:
Operon mtlA-mtlR-mtlF-mtlD
  Site: TTTGACACAAAATCTGTGACAAA at -85 (score 6.9)
  mtlA (SP_0394): PTS system, mannitol-specific IIB component (EC 2.7.1.69) / PTS system, mannitol-specific IIC component (EC 2.7.1.69)
  mtlR (SP_0395): Mannitol utilization transcription activator MtlR, BglG family
  mtlF (SP_0396): PTS system, mannitol-specific IIA component (EC 2.7.1.69)
  mtlD (SP_0397): Mannitol-1-phosphate 5-dehydrogenase (EC 1.1.1.17)
